MNXR96587: Cellobiose transport via ATP transporter

Reaction: H(+) (MNXM1) [side 1] + ADP (MNXM40333) [side 1] + D-cellobiose (MNXM726888) [side 1] + phosphate (MNXM9) [side 1] = ATP (MNXM3) [side 1] + D-cellobiose (MNXM726888) [side 2] + H2O (WATER) [side 1]
Mass and charge balanced. Transport between compartments.
Compounds:
- H(+) (MNXM1; mnx:PROTON), H, charge 1, SMILES [H+]
- ADP (MNXM40333; chebi:456216), C10H12N5O10P2, charge -3, SMILES NC1=NC=NC2=C1N=CN2[C@@H]1O[C@H](COP(=O)([O-])OP(=O)([O-])[O-])[C@@H](O)[C@H]1O
- D-cellobiose (MNXM726888; chebi:17057), C12H22O11, charge 0, SMILES OC[C@H]1O[C@@H](O[C@H]2[C@H](O)[C@@H](O)C(O)O[C@@H]2CO)[C@H](O)[C@@H](O)[C@@H]1O
- phosphate (MNXM9; chebi:43474), HO4P, charge -2, SMILES [H]OP(=O)([O-])[O-]
- ATP (MNXM3; chebi:30616), C10H12N5O13P3, charge -4, SMILES NC1=NC=NC2=C1N=CN2[C@@H]1O[C@H](COP(=O)([O-])OP(=O)([O-])OP(=O)([O-])[O-])[C@@H](O)[C@H]1O
- H2O (WATER; mnx:WATER), H2O, charge 0, SMILES [H]O[H]

The same reaction in each source database:
- BiGG CELLBabc (Cellobiose transport via ATP transporter): ADP C10H12N5O10P2 [cytosol] + H+ [cytosol] + Phosphate [cytosol] + Cellobiose [cytosol] = ATP C10H12N5O13P3 [cytosol] + H2O H2O [cytosol] + Cellobiose [extracellular]
